4-(4-fluorophenyl)-2-(4-hydroxyphenyl)-5-(4-pyridyl)imidazole
Gallus gallus, Comparative Toxicogenomics Database, MeSH C090942

Effects on cell and tissue processes:
- 4-(4-fluorophenyl)-2-(4-hydroxyphenyl)-5-(4-pyridyl)imidazole results in increased negative regulation of p38MAPK cascade, in Granulocytes (PMID 35508807)
- 4-(4-fluorophenyl)-2-(4-hydroxyphenyl)-5-(4-pyridyl)imidazole inhibits the reaction [cyclopiazonic acid results in increased neutrophic extracellular trap formation], in Granulocytes (PMID 35508807)
